Organism: Trypanosoma brucei gambiense (strain MHOM/CI/86/DAL972)

Sub-pathway: AMP from IMP
Step 1 of 2: Adenylosuccinate synthetase, gene TbgDal_XI4160, UniProt D0A6J7, EC 6.3.4.4
  IMP + L-aspartate + GTP = N(6)-(1,2-dicarboxyethyl)-AMP + GDP + phosphate + 2 H(+) [RHEA:15753]
  Cofactors: Mg(2+)
  Location: Cytoplasm
  Evidence for the pathway: by sequence model

Pathway: AMP biosynthesis via de novo pathway (purine metabolism) in Trypanosoma brucei gambiense (strain MHOM/CI/86/DAL972).
